SgaR regulon
Streptococcus uberis 0140J, RegPrecise 3

Biological process: Ascorbate utilization
Effector: HPr, phosphocarrier protein; SgaB, ascorbate-specific PTS system EIIB component
Regulator family: BglG
Regulator locus tag: SUB1721
Regulog: SgaR - Streptococcaceae
Regulator type: Transcription factor
Regulation mode: repressor
Size: 8 genes in 2 operons
Method: comparative genomics reconstruction; positions are relative to the first gene's start codon

Regulated operons:
Operon sgaG
  Site: AACACTTACATGTGTG at -92 (score 5.3)
  sgaG (SUB1720): Predicted L-ascorbate-6-phosphate lactonase (EC 3.1.1.-)
Operon sgaT-sgaB-sgaC-sgaH-sgaU-sgaE-sgaR
  Site: AACACAGAACTGTGTG at -105 (score 5.5)
  sgaT (SUB1727): Ascorbate-specific PTS system, EIIC component
  sgaB (SUB1726): Ascorbate-specific PTS system, EIIB component (EC 2.7.1.69)
  sgaC (SUB1725): Ascorbate-specific PTS system, EIIA component (EC 2.7.1.-)
  sgaH (SUB1724): 3-keto-L-gulonate 6-phosphate decarboxylase
  sgaU (SUB1723): L-xylulose 5-phosphate 3-epimerase (EC 5.1.3.-)
  sgaE (SUB1722): L-ribulose-5-phosphate 4-epimerase (EC 5.1.3.4)
  sgaR (SUB1721): Ascorbate utilization transcriptional regulator SgaR, BglG family
